MNXR184667: reaction in the MetaNetX namespace

Reaction: 2,6-dichlorohydroquinone (MNXM2466) = glutathione (MNXM490899) + 2,6-dichloro-3-(glutathion-S-yl)-hydroquinone (MNXM818367)
Not balanced or not checked.
Compounds:
- 2,6-dichlorohydroquinone (MNXM2466; chebi:141024), C6H3Cl2O2, charge -1, SMILES [O-]C1=C(Cl)C=C(O)C=C1Cl
- glutathione (MNXM490899; chebi:57925), C10H16N3O6S, charge -1, SMILES [NH3+][C@@H](CCC(=O)N[C@@H](CS)C(=O)NCC(=O)[O-])C(=O)[O-]
- 2,6-dichloro-3-(glutathion-S-yl)-hydroquinone (MNXM818367; metacycM:CPD-19761), C16H18Cl2N3O8S, charge -1, SMILES [NH3+][C@@H](CCC(=O)N[C@@H](CSC1=C(O)C=C(Cl)C(O)=C1Cl)C(=O)NCC(=O)[O-])C(=O)[O-]

The same reaction in each source database:
- ModelSEED rxn42547: GSH + 2,6-dichloro-3-(glutathion-S-yl)-hydroquinone = H+ + 2,6-Dichlorohydroquinone
